# BCG vaccine (USP)
KEGG drug D03063
Also called: Freeze-dried BCG vaccine (for percutaneous use) (JP18); BCG vaccine (TN)

Efficacy
- Active immunization (tuberculosis)

Diseases
- Prevention of tuberculosis

Classification
- Anatomical Therapeutic Chemical (ATC) classification > J ANTIINFECTIVES FOR SYSTEMIC USE > J07 VACCINES > J07A BACTERIAL VACCINES > J07AN Tuberculosis vaccines > J07AN01 Tuberculosis, live attenuated
- USP drug classification > Immunological Agents > Vaccines > Tuberculosis > Bacillus Calmette-guerin Vaccine
- Therapeutic category of drugs in Japan > 6  Agents against pathologic organisms and parasites > 63  Biological preparations > 631  Vaccines > 6311  Bacterial vaccines
- Drugs listed in the Japanese Pharmacopoeia > Chemicals

Comment
- Therapeutic category: 6311
- ATC code: J07AN01
- Chemical structure group: DG00738
- Product (DG00738): D03063<JP/US> D06466<JP/US>

Cross-references
- PubChem: 17397218
